Outer capsid protein VP4 (UniProt Q09113, HMDBP14401); also called Hemagglutinin

Organism: Rotavirus A strain 116E/AG
Specific function: Spike-forming protein that mediates virion attachment to the host epithelial cell receptors and plays a major role in cell penetration, determination of host range restriction and virulence. Rotavirus attachment and entry into the host cell probably involves multiple sequential contacts between the outer capsid proteins VP4 and VP7, and the cell receptors. It is subsequently lost, together with VP7, following virus entry into the host cell. Following entry into the host cell, low intracellular or intravesicular Ca(2+) concentration probably causes the calcium-stabilized VP7 trimers to dissociate from the virion. This step is probably necessary for the membrane-disrupting entry step and the release of VP4, which is locked onto the virion by VP7. During the virus exit from the host cell, VP4 seems to be required to target the newly formed virions to the host cell lipid rafts.Forms the spike 'foot' and 'body' and acts as a membrane permeabilization protein that mediates release of viral particles from endosomal compartments into the cytoplasm. During entry, the part of VP5* that protrudes from the virus folds back on itself and reorganizes from a local dimer to a trimer. This reorganization may be linked to membrane penetration by exposing VP5* hydrophobic region. In integrin-dependent strains, VP5* targets the integrin heterodimer ITGA2/ITGB1 for cell attachment.Forms the head of the spikes and mediates the recognition of specific host cell surface glycans. It is the viral hemagglutinin and an important target of neutralizing antibodies. In sialic acid-dependent strains, VP8* binds to host cell sialic acid, most probably a ganglioside, providing the initial contact. In some other strains, VP8* mediates the attachment to histo-blood group antigens (HBGAs) for viral entry.
Domains: Rota_VP4_MID (PF17477), VP4_helical (PF17478)

Gene Ontology
Biological process: viral entry via permeabilization of inner membrane; permeabilization of host organelle membrane involved in viral entry into host cell; virion attachment to host cell
Cellular component: host cytoskeleton; host cell rough endoplasmic reticulum; host cell endoplasmic reticulum-Golgi intermediate compartment; viral outer capsid; host cell plasma membrane; membrane

References
PMID 8386888